Regulog: MtaR - Streptococcaceae
Species: Streptococcaceae
Database: RegPrecise 3
Biological process: Methionine metabolism
Effector: Homocysteine
Regulator family: LysR
Regulator type: Transcription factor
Regulation mode: repressor
Genomes: Streptococcus pyogenes M1 GAS (3 genes); Streptococcus pneumoniae TIGR4 (15 genes); Streptococcus agalactiae 2603V/R (6 genes); Streptococcus mutans UA159 (15 genes); Streptococcus uberis 0140J (9 genes); Streptococcus thermophilus CNRZ1066 (18 genes); Streptococcus mitis B6 (14 genes); Streptococcus sanguinis SK36 (8 genes); Streptococcus suis 05ZYH33 (8 genes); Streptococcus gordonii str. Challis substr. CH1 (11 genes); Streptococcus dysgalactiae subsp. equisimilis GGS_124 (5 genes); Streptococcus equi subsp. zooepidemicus MGCS10565 (4 genes); Streptococcus gallolyticus UCN34 (14 genes)
Most common sites: TATAGTTTCAAACTATA, TATAGTTTAAAACTATA, TATAATTGAAAACTATA, TATAGTTTGAAACTATA, TATAGTTTTAAACTATA, TATAAGGTAAAACTATA

Regulated gene orthologs, most conserved first:
- metQ (Methionine ABC transporter, substrate-binding protein): 10 of 13 genomes (SPy0319, SP_0149, SAG1641, SMU.1941, SUB0366, str0297, smi_1944, SDEG_0382, Sez_1679, GALLO_1844)
- metN (Methionine ABC transporter, ATP-binding protein): 10 of 13 genomes (SPy0320, SP_0151, SAG1639, SMU.1939c, SUB0368, str0301, smi_1942, SDEG_0385, Sez_1677, GALLO_1842)
- metP (Methionine ABC transporter, permease protein): 10 of 13 genomes (SPy0321, SP_0152, SAG1638, SMU.1938c, SUB0369, str0302, smi_1941, SDEG_0386, Sez_1676, GALLO_1841)
- hmrB (N-acyl-L-amino acid amidohydrolase (EC 3.5.1.14)): 9 of 13 genomes (SP_0150, SAG1640, SMU.1940c, SUB0367, str0298, smi_1943, SDEG_0384, Sez_1678, GALLO_1843)
- metE (5-methyltetrahydropteroyltriglutamate--homocysteine methyltransferase (EC 2.1.1.14)): 9 of 13 genomes (SP_0585, SAG2049, SMU.873, str0785, smi_1600, SSA_0416, SSU05_1774, SGO_0310, GALLO_1316)
- metB (Cystathionine gamma-synthase (EC 2.5.1.48)): 6 of 13 genomes (SP_1525, str0352, smi_1508, SSA_1737, SGO_1636, GALLO_1768)
- csd (Cysteine desulfurase (EC 2.8.1.7)): 6 of 13 genomes (SP_1524, str0353, smi_1507, SSA_1736, SGO_1635, GALLO_1767)
- metA (Homoserine O-succinyltransferase (EC 2.3.1.46)): 6 of 13 genomes (SP_1576, SMU.1466, str1222, SSA_1420, SGO_1002, GALLO_0824)
- COG1912 (Conserved hypothetical protein): 6 of 13 genomes (SP_0481, SMU.1936c, SUB0314, str0304, smi_1812, SGO_0468)
- mtsA (Substrate-specific component MtsA of methionine-regulated ECF transporter): 6 of 13 genomes (SP_0482, SMU.1935c, SUB0313, str0306, smi_1811, SGO_0469)
- metF (5,10-methylenetetrahydrofolate reductase (EC 1.5.1.20)): 6 of 13 genomes (SP_0586, str0786, smi_1599, SSA_0417, SSU05_1775, SGO_0311)
- COG1878 (Metal-dependent hydrolase (EC 3.-.-.-)): 6 of 13 genomes (SMU.1172c, str0334, SSA_1535, SSU05_0510, SGO_0748, GALLO_1176)
- metE2 (Methionine synthase II, vitamin-B12 independent (EC 2.1.1.14)): 6 of 13 genomes (SMU.1487, str0905, SSA_0917, SSU05_1320, SGO_0747, GALLO_0804)
- mtsB (Duplicated ATPase component MtsB of energizing module of methionine-regulated ECF transporter): 5 of 13 genomes (SP_0483, SMU.1934c, SUB0312, str0308, smi_1810)
- mtsC (Transmembrane component MtsC of energizing module of methionine-regulated ECF transporter): 5 of 13 genomes (SP_0484, SMU.1933c, SUB0311, str0310, smi_1809)
- fhs (Formate--tetrahydrofolate ligase (EC 6.3.4.3)): 4 of 13 genomes (SP_1229, SUB0942, smi_1192, SGO_1210)
- folD (Methylenetetrahydrofolate dehydrogenase (NADP+) (EC 1.5.1.5) / Methenyltetrahydrofolate cyclohydrolase (EC 3.5.4.9)): 3 of 13 genomes (SP_0825, SMU.572, smi_0869)
- metH (5,10-methylenetetrahydrofolate reductase (EC 1.5.1.20) / Homolog of homocysteine-binding domain): 3 of 13 genomes (SAG2048, SMU.874, GALLO_1315)
- metY (O-acetylhomoserine sulfhydrylase (EC 2.5.1.49)): 3 of 13 genomes (SMU.1173, SSU05_1033, GALLO_1177)
- metK (S-adenosylmethionine synthetase (EC 2.5.1.6)): 2 of 13 genomes (SSA_1495, SGO_0987)
- mmuP (Predicted S-methylmethionine permease): 2 of 13 genomes (SSU05_2026, GALLO_1253)
- mmuM (Homocysteine S-methyltransferase (EC 2.1.1.10)): 2 of 13 genomes (SSU05_2024, GALLO_1252)
